KIAA2013
Organism: Homo sapiens
Identifier: Q8IYS2
Protein name: Uncharacterized protein KIAA2013

Regulation collected from pathway and interaction resources:
AR (Androgen receptor) regulates transcription of KIAA2013 [HTRIdb; PMID 20610535]
FOXP3 (Forkhead box protein P3) regulates transcription of KIAA2013 [HTRIdb; PMID 20554955]
SMARCA4 (SWI/SNF-related matrix-associated actin-dependent regulator of chromatin subfamily A member 4) regulates transcription of KIAA2013 [PAZAR; PMID 19505939]

Intercellular roles and location: intracellular, plasma membrane transmembrane, transmembrane, transmembrane predicted